EC 2.7.1.11: 6-phosphofructokinase

Reaction catalysed:
- beta-D-fructose 6-phosphate + ATP = beta-D-fructose 1,6-bisphosphate + ADP + H(+)
Other names: phosphofructokinase I; phosphohexokinase
Comments:
- The enzyme from rabbit muscle displays absolute stereoselectivity for the beta-anomer of D-fructofuranose 6-phosphate.
- D-tagatose 6-phosphate and sedoheptulose 7-phosphate can act as acceptors.
- UTP, CTP and ITP can act as donors.
- Not identical with EC 2.7.1.105.
Class: Transferases (EC 2.-.-.-) > Transferring phosphorus-containing groups (EC 2.7.-.-) > Phosphotransferases with an alcohol group as acceptor (EC 2.7.1.-)
Rhea reactions: beta-D-fructose 6-phosphate + ATP = beta-D-fructose 1,6-bisphosphate + ADP + H(+) (RHEA:16109)
Cofactors recorded on its proteins: Mg(2+) (335), Mn(2+) (1), Fe(2+) (1)
Pathways recorded on its proteins:
- Carbohydrate degradation; glycolysis; D-glyceraldehyde 3-phosphate and glycerone phosphate from D-glucose (335)

Swiss-Prot proteins (336 in 302 organisms):
- Actinobacillus pleuropneumoniae serotype 3 (strain JL03): pfkA (B0BQ64)
- Actinobacillus pleuropneumoniae serotype 5b (strain L20): pfkA (A3N1C8)
- Actinobacillus pleuropneumoniae serotype 7 (strain AP76): pfkA (B3GY11)
- Actinobacillus succinogenes (strain ATCC 55618 / DSM 22257 / CCUG 43843 / 130Z): pfkA (A6VM63)
- Aliivibrio fischeri (strain ATCC 700601 / ES114) (Vibrio fischeri): pfkA (Q5E2B1)
- Aliivibrio fischeri (strain MJ11) (Vibrio fischeri): pfkA (B5FBT1)
- Aliivibrio salmonicida (strain LFI1238) (Vibrio salmonicida (strain LFI1238)): pfkA (B6EMS4)
- Alkaliphilus metalliredigens (strain QYMF): pfkA (A6TVD3)
- Alkaliphilus oremlandii (strain OhILAs) (Clostridium oremlandii (strain OhILAs)): pfkA (A8MLY0)
- Amycolatopsis methanolica: pfkA (Q8VU09)
- Anoxybacillus flavithermus (strain DSM 21510 / WK1): pfkA (B7GGT1)
- Aquifex aeolicus (strain VF5): pfkA (O67605)
- Arabidopsis thaliana (Mouse-ear cress): PFK1 (Q9M0F9), PFK2 (Q9FIK0), PFK3 (Q94AA4), PFK4 (Q9FKG3), PFK5 (Q8VYN6), PFK6 (Q9M076), PFK7 (Q9C5J7)
- Aspergillus fumigatus (strain ATCC MYA-4609 / CBS 101355 / FGSC A1100 / Af293) (Neosartorya fumigata): pfkA (Q4W9B8)
- Aspergillus niger: pfkA (P78985)
- Aspergillus oryzae (strain ATCC 42149 / RIB 40) (Yellow koji mold): pfkA (Q9HGZ1), pfkB (Q9HGZ0)
- Bacillus anthracis: pfkA (Q81KZ0)
- Bacillus anthracis (strain A0248): pfkA (C3PAI8)
- Bacillus anthracis (strain CDC 684 / NRRL 3495): pfkA (C3L8X8)
- Bacillus cereus: pfkA (Q4MVY3)
- Bacillus cereus (strain 03BB102): pfkA (C1EUU3)
- Bacillus cereus (strain AH187): pfkA (B7HRN9)
- Bacillus cereus (strain AH820): pfkA (B7JRX2)
- Bacillus cereus (strain ATCC 10987 / NRS 248): pfkA (Q72ZD8)
- Bacillus cereus (strain ATCC 14579 / DSM 31 / CCUG 7414 / JCM 2152 / NBRC 15305 / NCIMB 9373 / NCTC 2599 / NRRL B-3711): pfkA (Q817F3)
- Bacillus cereus (strain B4264): pfkA (B7HFB3)
- Bacillus cereus (strain G9842): pfkA (B7IJZ8)
- Bacillus cereus (strain Q1): pfkA (B9J099)
- Bacillus cereus (strain ZK / E33L): pfkA (Q633J8)
- Bacillus cytotoxicus (strain DSM 22905 / CIP 110041 / 391-98 / NVH 391-98): pfkA (A7GTP4)
- Bacillus licheniformis (strain ATCC 14580 / DSM 13 / JCM 2505 / CCUG 7422 / NBRC 12200 / NCIMB 9375 / NCTC 10341 / NRRL NRS-1264 / Gibson 46): pfkA (Q65G82)
- Bacillus mycoides (strain KBAB4) (Bacillus weihenstephanensis): pfkA (A9VJR1)
- Bacillus pumilus (strain SAFR-032): pfkA (A8FG55)
- Bacillus subtilis (strain 168): pfkA (O34529)
- Bacillus thuringiensis (strain Al Hakam): pfkA (A0RJJ6)
- Bacillus thuringiensis subsp. konkukian (strain 97-27): pfkA (Q6HCT3)
- Bacillus velezensis (strain DSM 23117 / BGSC 10A6 / LMG 26770 / FZB42) (Bacillus amyloliquefaciens subsp. plantarum): pfkA (A7Z7K6)
- Bacteroides thetaiotaomicron (strain ATCC 29148 / DSM 2079 / JCM 5827 / CCUG 10774 / NCTC 10582 / VPI-5482 / E50): pfkA1 (Q8A8R5), pfkA2 (Q8A624), pfkA3 (Q8A2E9)
- Baumannia cicadellinicola subsp. Homalodisca coagulata: pfkA (Q1LTT2)
- Blochmanniella floridana: pfkA (Q7VRK9)
- Borreliella burgdorferi (strain ATCC 35210 / DSM 4680 / CIP 102532 / B31) (Borrelia burgdorferi): pfkA (O51669)
- Bos taurus (Bovine): PFKL (A1A4J1), PFKM (Q0IIG5)
- Brevibacillus brevis (strain 47 / JCM 6285 / NBRC 100599): pfkA (C0Z7W7)
- Buchnera aphidicola subsp. Acyrthosiphon pisum (strain 5A): pfkA (B8D996)
- Buchnera aphidicola subsp. Acyrthosiphon pisum (strain APS) (Acyrthosiphon pisum symbiotic bacterium): pfkA (P57391)
- Buchnera aphidicola subsp. Acyrthosiphon pisum (strain Tuc7): pfkA (B8D7J8)
- Buchnera aphidicola subsp. Baizongia pistaciae (strain Bp): pfkA (P59563)
- Buchnera aphidicola subsp. Cinara cedri (strain Cc): pfkA (Q057P0)
- Buchnera aphidicola subsp. Schizaphis graminum (strain Sg): pfkA (Q8K9N0)
- Caenorhabditis elegans: pfk-1.1 (Q9TZL8), pfk-1.2 (Q27483)
- Calanus finmarchicus (Calanus tonsus): PFK (Q27543)
- Caldanaerobacter subterraneus subsp. tengcongensis (strain DSM 15242 / JCM 11007 / NBRC 100824 / MB4) (Thermoanaerobacter tengcongensis): pfkA (Q8R914)
- Candida albicans (Yeast): PFK1 (O94201), PFK2 (O94200)
- Canis lupus familiaris (Dog) (Canis familiaris): PFKM (P52784)
- Chloroflexus aggregans (strain MD-66 / DSM 9485): pfkA (B8GAA4)
- Chloroflexus aurantiacus (strain ATCC 29364 / DSM 637 / Y-400-fl): pfkA (B9LHK4)
- Chloroflexus aurantiacus (strain ATCC 29366 / DSM 635 / J-10-fl): pfkA (A9WCU2)
- Citrobacter koseri (strain ATCC BAA-895 / CDC 4225-83 / SGSC4696): pfkA (A8AL13)
- Clostridioides difficile (strain 630) (Peptoclostridium difficile): pfkA (Q180P4)
- Clostridium acetobutylicum (strain ATCC 824 / DSM 792 / JCM 1419 / IAM 19013 / LMG 5710 / NBRC 13948 / NRRL B-527 / VKM B-1787 / 2291 / W): pfkA (O08308)
- Clostridium botulinum (strain 657 / Type Ba4): pfkA (C3KV06)
- Clostridium botulinum (strain ATCC 19397 / Type A): pfkA (A7FYW7)
- Clostridium botulinum (strain Alaska E43 / Type E3): pfkA (B2UZX8)
- Clostridium botulinum (strain Eklund 17B / Type B): pfkA (B2TQR6)
- Clostridium botulinum (strain Hall / ATCC 3502 / NCTC 13319 / Type A): pfkA (A5I798)
- Clostridium botulinum (strain Kyoto / Type A2): pfkA (C1FM55)
- Clostridium botulinum (strain Langeland / NCTC 10281 / Type F): pfkA (A7GIW9)
- Clostridium botulinum (strain Loch Maree / Type A3): pfkA (B1L266)
- Clostridium botulinum (strain Okra / Type B1): pfkA (B1IFV9)
- Clostridium novyi (strain NT): pfkA (A0PYC8)
- Clostridium perfringens (strain 13 / Type A): pfkA1 (Q8XNH2), pfkA2 (Q8XL57)
- Clostridium tetani (strain Massachusetts / E88): pfkA (Q890Z2)
- Corynebacterium efficiens (strain DSM 44549 / YS-314 / AJ 12310 / JCM 11189 / NBRC 100395): pfkA (Q8RQN5)
- Corynebacterium glutamicum (strain ATCC 13032 / DSM 20300 / JCM 1318 / BCRC 11384 / CCUG 27702 / LMG 3730 / NBRC 12168 / NCIMB 10025 / NRRL B-2784 / 534): pfkA (Q8NR14)
- Coxiella burnetii (strain RSA 493 / Nine Mile phase I): pfkA (Q83EH9)
- Cronobacter sakazakii (strain ATCC BAA-894) (Enterobacter sakazakii): pfkA (A7MQ83)
- Cytophaga hutchinsonii (strain ATCC 33406 / DSM 1761 / CIP 103989 / NBRC 15051 / NCIMB 9469 / D465): pfkA (Q11RE2)
- Deinococcus radiodurans (strain ATCC 13939 / DSM 20539 / JCM 16871 / CCUG 27074 / LMG 4051 / NBRC 15346 / NCIMB 9279 / VKM B-1422 / R1): pfkA (Q9RWN1)
- Dictyostelium discoideum (Social amoeba): pfkA (P90521)
- Drosophila melanogaster (Fruit fly): Pfk (P52034)
- Edwardsiella ictaluri (strain 93-146): pfkA (C5BC26)
- Entamoeba histolytica (strain ATCC 30459 / HM-1:IMSS / ABRM): PPi-PFK (Q27651)
- Enterobacter cloacae: pfkA (Q9Z6C3)
- Enterobacter sp. (strain 638): pfkA (A4WG81)
- Enterococcus faecalis (strain ATCC 700802 / V583): pfkA (Q836R3)
- Equus caballus (Horse): PFKM (Q867C9)
- Erwinia tasmaniensis (strain DSM 17950 / CFBP 7177 / CIP 109463 / NCPPB 4357 / Et1/99): pfkA (B2VF62)
- Escherichia coli (strain 55989 / EAEC): pfkA (B7LA13)
- Escherichia coli (strain ATCC 8739 / DSM 1576 / NBRC 3972 / NCIMB 8545 / WDCM 00012 / Crooks): pfkA (B1IVG3)
- Escherichia coli (strain K12 / DH10B): pfkA (B1XB82)
- Escherichia coli (strain K12 / MC4100 / BW2952): pfkA (C5A083)
- Escherichia coli (strain K12): pfkA (P0A796), pfkB (P06999)
- Escherichia coli (strain SE11): pfkA (B6I4Q8)
- Escherichia coli (strain SMS-3-5 / SECEC): pfkA (B1LNL9)
- Escherichia coli O127:H6 (strain E2348/69 / EPEC): pfkA (B7UNN6)
- Escherichia coli O139:H28 (strain E24377A / ETEC): pfkA (A7ZUC9)
- Escherichia coli O157:H7: pfkA (P0A797)
- Escherichia coli O157:H7 (strain EC4115 / EHEC): pfkA (B5YZ53)
- Escherichia coli O17:K52:H18 (strain UMN026 / ExPEC): pfkA (B7NFL3)
- Escherichia coli O45:K1 (strain S88 / ExPEC): pfkA (B7MI48)
- Escherichia coli O6:H1 (strain CFT073 / ATCC 700928 / UPEC): pfkA (Q8FBD0)
- Escherichia coli O6:K15:H31 (strain 536 / UPEC): pfkA (Q0TAE8)
- Escherichia coli O7:K1 (strain IAI39 / ExPEC): pfkA (B7NU91)
- Escherichia coli O8 (strain IAI1): pfkA (B7M6W7)
- Escherichia coli O81 (strain ED1a): pfkA (B7N2Q7)
- Escherichia coli O9:H4 (strain HS): pfkA (A8A720)
- Escherichia fergusonii (strain ATCC 35469 / DSM 13698 / CCUG 18766 / IAM 14443 / JCM 21226 / LMG 7866 / NBRC 102419 / NCTC 12128 / CDC 0568-73): pfkA (B7LVC9)
- Finegoldia magna (strain ATCC 29328 / DSM 20472 / WAL 2508) (Peptostreptococcus magnus): pfkA (B0S230)
- Fusobacterium nucleatum subsp. nucleatum (strain ATCC 25586 / DSM 15643 / BCRC 10681 / CIP 101130 / JCM 8532 / KCTC 2640 / LMG 13131 / VPI 4355): pfkA (Q8RG98)
- Geobacillus kaustophilus (strain HTA426): pfkA (Q5KWB1)
- Geobacillus sp. (strain WCH70): pfkA (C5D663)
- Geobacillus stearothermophilus (Bacillus stearothermophilus): pfkA (P00512)
- Glaesserella parasuis serovar 5 (strain SH0165) (Haemophilus parasuis): pfkA (B8F8G9)
- Haemonchus contortus (Barber pole worm): PFK (Q27665)
- Haemophilus ducreyi (strain 35000HP / ATCC 700724): pfkA (Q8GNC1)
- Haemophilus influenzae (strain 86-028NP): pfkA (Q4QLS8)
- Haemophilus influenzae (strain ATCC 51907 / DSM 11121 / KW20 / Rd): pfkA (P43863)
- Haemophilus influenzae (strain PittEE): pfkA (A5UD89)
- Halalkalibacterium halodurans (strain ATCC BAA-125 / DSM 18197 / FERM 7344 / JCM 9153 / C-125) (Bacillus halodurans): pfkA (Q9K843)
- Halothermothrix orenii (strain H 168 / OCM 544 / DSM 9562): pfkA (B8D1K5)
- Hamiltonella defensa subsp. Acyrthosiphon pisum (strain 5AT): pfkA (C4K7E1)
- Histophilus somni (strain 129Pt) (Haemophilus somnus): pfkA (Q0I267)
- Histophilus somni (strain 2336) (Haemophilus somnus): pfkA (B0UW05)
- Homo sapiens (Human): PFKL (P17858), PFKM (P08237), PFKP (Q01813)
- Klebsiella pneumoniae subsp. pneumoniae (strain ATCC 700721 / MGH 78578): pfkA (A6TGB8)
- Klebsiella variicola (strain 342) (Klebsiella pneumoniae): pfkA (B5XZ40)
- Kluyveromyces lactis (strain ATCC 8585 / CBS 2359 / DSM 70799 / NBRC 1267 / NRRL Y-1140 / WM37) (Yeast) (Candida sphaerica): PFK1 (Q03215), PFK2 (Q03216)
- Komagataella pastoris (Yeast) (Pichia pastoris): PFK1 (Q8NJU8), PFK2 (Q8TGA0)
- Komagataella phaffii (strain GS115 / ATCC 20864) (Yeast) (Pichia pastoris): PFK1 (Q92448), PFK2 (C4QXA5)
- Lacticaseibacillus casei (strain BL23) (Lactobacillus casei): pfkA (B3WE64)
- Lacticaseibacillus paracasei (strain ATCC 334 / BCRC 17002 / CCUG 31169 / CIP 107868 / KCTC 3260 / NRRL B-441) (Lactobacillus paracasei): pfkA (Q039I0)
- Lactiplantibacillus plantarum (strain ATCC BAA-793 / NCIMB 8826 / WCFS1) (Lactobacillus plantarum): pfkA (Q88VY1)
- Lactobacillus acidophilus (strain ATCC 700396 / NCK56 / N2 / NCFM): pfkA (Q5FKG6)
- Lactobacillus delbrueckii subsp. bulgaricus: pfkA (P80019)
- Lactobacillus gasseri (strain ATCC 33323 / DSM 20243 / BCRC 14619 / CIP 102991 / JCM 1131 / KCTC 3163 / NCIMB 11718 / NCTC 13722 / AM63): pfkA (Q043V2)
- Lactobacillus helveticus (strain DPC 4571): pfkA (A8YV22)
- Lactobacillus johnsonii (strain CNCM I-12250 / La1 / NCC 533): pfkA (Q74JM8)
- Lactococcus lactis subsp. cremoris (strain MG1363): pfkA (A2RKA2)
- Lactococcus lactis subsp. cremoris (strain SK11): pfkA (Q02YK5)
- Lactococcus lactis subsp. lactis (Streptococcus lactis): pfkA (P0DOB6), pfkA (P0DOB7)
- Lactococcus lactis subsp. lactis (strain IL1403) (Streptococcus lactis): pfkA (P0DOB5)
- Leishmania donovani: pfk (Q9BIC6)
- Ligilactobacillus salivarius (strain UCC118) (Lactobacillus salivarius): pfkA (Q1WTT3)
- Listeria innocua serovar 6a (strain ATCC BAA-680 / CLIP 11262): pfkA (Q92BE4)
- Listeria monocytogenes serotype 4a (strain HCC23): pfkA (B8DHH7)
- Listeria monocytogenes serotype 4b (strain CLIP80459): pfkA (C1KVL8)
- Listeria monocytogenes serotype 4b (strain F2365): pfkA (Q71Z96)
- Listeria monocytogenes serovar 1/2a (strain ATCC BAA-679 / EGD-e): pfkA (Q8Y6W0)
- Listeria welshimeri serovar 6b (strain ATCC 35897 / DSM 20650 / CCUG 15529 / CIP 8149 / NCTC 11857 / SLCC 5334 / V8): pfkA (A0AJ20)
- Lysinibacillus sphaericus (Bacillus sphaericus): pfkA (Q93LR4)
- Macaca fascicularis (Crab-eating macaque) (Cynomolgus monkey): PFKM (Q60HD9)
- Macrococcoides caseolyticum (strain JCSC5402) (Macrococcus caseolyticus): pfkA (B9E7A4)
- Malacoplasma penetrans (strain HF-2) (Mycoplasma penetrans): pfkA (Q8EVH2)
- Mannheimia succiniciproducens (strain KCTC 0769BP / MBEL55E): pfkA (Q65VM6)
- Mesomycoplasma hyopneumoniae (strain 232) (Mycoplasma hyopneumoniae): pfkA (Q601D3)
- Mesomycoplasma hyopneumoniae (strain 7448) (Mycoplasma hyopneumoniae): pfkA (Q4A8Q3)
- Mesomycoplasma hyopneumoniae (strain J / ATCC 25934 / NCTC 10110) (Mycoplasma hyopneumoniae): pfkA (Q4AAM2)
- Mus musculus (Mouse): Pfkl (P12382), Pfkm (P47857), Pfkp (Q9WUA3)
- Mycobacterium bovis (strain ATCC BAA-935 / AF2122/97): pfkA (P65691)
- Mycobacterium leprae (strain TN): pfkA (O33106)
- Mycobacterium tuberculosis (strain ATCC 25618 / H37Rv): pfkA (P9WID7), pfkB (P9WID3)
- Mycobacterium tuberculosis (strain CDC 1551 / Oshkosh): pfkA (P9WID6), pfkB (P9WID2)
- Mycoplasma capricolum subsp. capricolum (strain California kid / ATCC 27343 / NCTC 10154): pfkA (Q2SSQ6)
- Mycoplasma mobile (strain ATCC 43663 / 163K / NCTC 11711) (Mesomycoplasma mobile): pfkA (Q6KHX0)
- Mycoplasmoides genitalium (strain ATCC 33530 / DSM 19775 / NCTC 10195 / G37) (Mycoplasma genitalium): pfkA (P47457)
- Mycoplasmoides pneumoniae (strain ATCC 29342 / M129 / Subtype 1) (Mycoplasma pneumoniae): pfkA (P75476)
- Mycoplasmopsis pulmonis (strain UAB CTIP) (Mycoplasma pulmonis): pfkA (Q98PW8)
- Natranaerobius thermophilus (strain ATCC BAA-1301 / DSM 18059 / JW/NM-WN-LF): pfkA (B2A6Y0)
- Nostoc sp. (strain PCC 7120 / SAG 25.82 / UTEX 2576): pfkA1 (Q8YKG3), pfkA2 (Q8YVR1)
- Oceanobacillus iheyensis (strain DSM 14371 / CIP 107618 / JCM 11309 / KCTC 3954 / HTE831): pfkA (Q8EPD6)
- Oryctolagus cuniculus (Rabbit): PFKM (P00511), PFKP (P47859)
- Paenibacillus macquariensis (Bacillus macquariensis): pfkA (Q59214)
- Pasteurella multocida (strain Pm70): pfkA (Q9CPH2)
- Pectobacterium atrosepticum (strain SCRI 1043 / ATCC BAA-672) (Erwinia carotovora subsp. atroseptica): pfkA (Q6CZ46)
- Pectobacterium carotovorum subsp. carotovorum (strain PC1): pfkA (C6DHK2)
- Pediococcus pentosaceus (strain ATCC 25745 / CCUG 21536 / LMG 10740 / 183-1w): pfkA (Q03F74)
- Persephonella marina (strain DSM 14350 / EX-H1): pfkA (C0QQX4)
- Photobacterium profundum (strain SS9): pfkA (Q6LVK2)
- Pongo abelii (Sumatran orangutan) (Pongo pygmaeus abelii): PFKL (Q5R7V5), PFKM (Q5RAG9), PFKP (Q5R636)
- Propionibacterium freudenreichii subsp. shermanii (strain ATCC 9614 / DSM 4902 / CIP 103027 / NCIMB 8099 / CIRM-BIA1): pfkA (D7GCU5)
- Rattus norvegicus (Rat): Pfkl (P30835), Pfkm (P47858), Pfkp (P47860)
- Saccharomyces cerevisiae (strain ATCC 204508 / S288c) (Baker's yeast): PFK1 (P16861), PFK2 (P16862)
- Salmonella agona (strain SL483): pfkA (B5F0P6)
- Salmonella arizonae (strain ATCC BAA-731 / CDC346-86 / RSK2980): pfkA (A9MI50)
- Salmonella choleraesuis (strain SC-B67): pfkA (Q57HF3)
- Salmonella dublin (strain CT_02021853): pfkA (B5FPR2)
- Salmonella enteritidis PT4 (strain P125109): pfkA (B5QWZ5)
- Salmonella gallinarum (strain 287/91 / NCTC 13346): pfkA (B5RFA9)
- Salmonella heidelberg (strain SL476): pfkA (B4TCK0)
- Salmonella newport (strain SL254): pfkA (B4T049)
- Salmonella paratyphi A (strain AKU_12601): pfkA (B5BJI2)
- Salmonella paratyphi A (strain ATCC 9150 / SARB42): pfkA (Q5PIR6)
- Salmonella paratyphi B (strain ATCC BAA-1250 / SPB7): pfkA (A9MZE7)
- Salmonella paratyphi C (strain RKS4594): pfkA (C0Q414)
- Salmonella schwarzengrund (strain CVM19633): pfkA (B4TPS6)
- Salmonella typhi: pfkA (P65693)
- Salmonella typhimurium (strain LT2 / SGSC1412 / ATCC 700720): pfkA (P65692)
- Schistosoma mansoni (Blood fluke): PFK (Q27778)
- Schizosaccharomyces pombe (strain 972 / ATCC 24843) (Fission yeast): pfk1 (O42938)
- Serratia proteamaculans (strain 568): pfkA (A8GLB0)
- Shigella boydii serotype 18 (strain CDC 3083-94 / BS512): pfkA (B2TVQ8)
- Shigella boydii serotype 4 (strain Sb227): pfkA (Q31U74)
- Shigella dysenteriae serotype 1 (strain Sd197): pfkA (Q32A80)
- Shigella flexneri: pfkA (P0A798)
- Shigella sonnei (strain Ss046): pfkA (Q3YV62)
- Shouchella clausii (strain KSM-K16) (Alkalihalobacillus clausii): pfkA (Q5WEF6)
- Sodalis glossinidius (strain morsitans): pfkA (Q2NQX2)
- Spiroplasma citri: pfkA (P20275)
- Staphylococcus aureus (strain COL): pfkA (Q5HF75)
- Staphylococcus aureus (strain JH1): pfkA (A6U2G5)
- Staphylococcus aureus (strain JH9): pfkA (A5ITM2)
- Staphylococcus aureus (strain MRSA252): pfkA (Q6GG08)
- Staphylococcus aureus (strain MSSA476): pfkA (Q6G8M8)
- Staphylococcus aureus (strain MW2): pfkA (P65695)
- Staphylococcus aureus (strain Mu50 / ATCC 700699): pfkA (P65694)
- Staphylococcus aureus (strain N315): pfkA (P99165)
- Staphylococcus aureus (strain NCTC 8325 / PS 47): pfkA (Q2FXM8)
- Staphylococcus aureus (strain Newman): pfkA (A6QHN3)
- Staphylococcus aureus (strain USA300 / TCH1516): pfkA (A8Z2L4)
- Staphylococcus aureus (strain bovine RF122 / ET3-1): pfkA (Q2YTE2)
- Staphylococcus carnosus (strain TM300): pfkA (B9DN94)
- Staphylococcus epidermidis (strain ATCC 12228 / FDA PCI 1200): pfkA (Q8CS68)
- Staphylococcus epidermidis (strain ATCC 35984 / DSM 28319 / BCRC 17069 / CCUG 31568 / BM 3577 / RP62A): pfkA (Q5HNK6)
- Streptococcus agalactiae serotype III (strain NEM316): pfkA (P65696)
- Streptococcus agalactiae serotype Ia (strain ATCC 27591 / A909 / CDC SS700): pfkA (Q3K1E6)
- Streptococcus agalactiae serotype V (strain ATCC BAA-611 / 2603 V/R): pfkA (P65697)
- Streptococcus equi subsp. equi (strain 4047): pfkA (C0M8V6)
- Streptococcus equi subsp. zooepidemicus (strain H70): pfkA (C0MGJ9)
- Streptococcus equi subsp. zooepidemicus (strain MGCS10565): pfkA (B4U2M2)
- Streptococcus gordonii (strain Challis / ATCC 35105 / BCRC 15272 / CH1 / DL1 / V288): pfkA (A8AXW1)
- Streptococcus mutans serotype c (strain ATCC 700610 / UA159): pfkA (Q8DTX6)
- Streptococcus pneumoniae (strain 70585): pfkA (C1C6M8)
- Streptococcus pneumoniae (strain ATCC 700669 / Spain 23F-1): pfkA (B8ZNU0)
- Streptococcus pneumoniae (strain ATCC BAA-255 / R6): pfkA (Q8DQ85)
- Streptococcus pneumoniae (strain CGSP14): pfkA (B2IP53)
- Streptococcus pneumoniae (strain Hungary19A-6): pfkA (B1IB66)
- Streptococcus pneumoniae (strain JJA): pfkA (C1CDP4)
- Streptococcus pneumoniae (strain P1031): pfkA (C1CJY4)
- Streptococcus pneumoniae (strain Taiwan19F-14): pfkA (C1CRZ7)
- Streptococcus pneumoniae serotype 19F (strain G54): pfkA (B5E3Z8)
- Streptococcus pneumoniae serotype 2 (strain D39 / NCTC 7466): pfkA (Q04L24)
- Streptococcus pneumoniae serotype 4 (strain ATCC BAA-334 / TIGR4): pfkA (Q97RC6)
- Streptococcus pyogenes serotype M1: pfkA (Q99ZD0)
- Streptococcus pyogenes serotype M12 (strain MGAS2096): pfkA (Q1JBF7)
- Streptococcus pyogenes serotype M12 (strain MGAS9429): pfkA (Q1JLD9)
- Streptococcus pyogenes serotype M18 (strain MGAS8232): pfkA (Q8P0S6)
- Streptococcus pyogenes serotype M2 (strain MGAS10270): pfkA (Q1JGH6)
- Streptococcus pyogenes serotype M28 (strain MGAS6180): pfkA (Q48T86)
- Streptococcus pyogenes serotype M3 (strain ATCC BAA-595 / MGAS315): pfkA (P0DD02)
- Streptococcus pyogenes serotype M3 (strain SSI-1): pfkA (P0DD03)
- Streptococcus pyogenes serotype M4 (strain MGAS10750): pfkA (Q1J694)
- Streptococcus pyogenes serotype M49 (strain NZ131): pfkA (B5XLV6)
- Streptococcus pyogenes serotype M5 (strain Manfredo): pfkA (A2RE65)
- Streptococcus pyogenes serotype M6 (strain ATCC BAA-946 / MGAS10394): pfkA (Q5XBV2)
- Streptococcus sanguinis (strain SK36): pfkA (A3CM69)
- Streptococcus suis (strain 05ZYH33): pfkA (A4VTS0)
- Streptococcus thermophilus: pfkA (Q9L9E3)
- Streptococcus thermophilus (strain ATCC BAA-491 / LMD-9): pfkA (Q03KB7)
- Streptococcus uberis (strain ATCC BAA-854 / 0140J): pfkA (B9DSA4)
- Streptomyces coelicolor (strain ATCC BAA-471 / A3(2) / M145): pfkA2 (Q9L1L8), pfkA3 (Q9FC99)
- Sulfurihydrogenibium sp. (strain YO3AOP1): pfkA (B2V7W7)
- Sulfurimonas denitrificans (strain ATCC 33889 / DSM 1251) (Thiomicrospira denitrificans (strain ATCC 33889 / DSM 1251)): pfkA (Q30T53)
- Sulfurovum sp. (strain NBC37-1): pfkA (A6QAB4)
- Sus scrofa (Pig): PFKM (Q2HYU2)
- Synechocystis sp. (strain ATCC 27184 / PCC 6803 / Kazusa): pfkA1 (P72830), pfkA2 (Q55988)
- Teredinibacter turnerae (strain ATCC 39867 / T7901): pfkA (C5BNR1)
- Thermoanaerobacter pseudethanolicus (strain ATCC 33223 / 39E) (Clostridium thermohydrosulfuricum): pfkA (B0K7U7)
- Thermoanaerobacter sp. (strain X514): pfkA (B0K6L2)
- Thermoanaerobacterium thermosaccharolyticum (strain ATCC 7956 / DSM 571 / NCIMB 9385 / NCA 3814 / NCTC 13789 / WDCM 00135 / 2032) (Clostridium thermosaccharolyticum): pfkB (D9TT10)
- Thermosynechococcus vestitus (strain NIES-2133 / IAM M-273 / BP-1): pfkA (Q8DJB1)
- Thermotoga maritima (strain ATCC 43589 / DSM 3109 / JCM 10099 / NBRC 100826 / MSB8): pfkA (Q9WY52)
- Thermotoga neapolitana (strain ATCC 49049 / DSM 4359 / NBRC 107923 / NS-E): pfkA (B9K6R9)
- Thermotoga petrophila (strain ATCC BAA-488 / DSM 13995 / JCM 10881 / RKU-1): pfkA (A5IKL2)
- Thermotoga sp. (strain RQ2): pfkA (B1L9U3)
- Thermus thermophilus (strain ATCC 27634 / DSM 579 / HB8): pfkA (P21777), pfkA2 (P21778)
- Thermus thermophilus (strain ATCC BAA-163 / DSM 7039 / HB27): pfkA (Q72H98)
- Tolumonas auensis (strain DSM 9187 / NBRC 110442 / TA 4): pfkA (C4LEQ5)
- Treponema pallidum (strain DSM 117211 / Nichols): pfkA (O83146)
- Trichormus variabilis (strain ATCC 29413 / PCC 7937) (Anabaena variabilis): pfkA (Q3M8N2)
- Triticum aestivum (Wheat): PFK (Q8H215)
- Trypanoplasma borreli: pfk (Q8WPP2)
- Trypanosoma brucei brucei: pfk (O15648)
- Trypanosoma cruzi (strain CL Brener): pfk (Q4E657)
- Ureaplasma parvum serovar 3 (strain ATCC 700970): pfkA (Q9PQV8)
- Vibrio campbellii (strain ATCC BAA-1116): pfkA (A7MX59)
- Vibrio cholerae serotype O1 (strain ATCC 39315 / El Tor Inaba N16961): pfkA (Q9KNP2)
- Vibrio parahaemolyticus serotype O3:K6 (strain RIMD 2210633): pfkA (Q87KX0)
- Vibrio vulnificus (strain CMCP6): pfkA (Q8DCY1)
- Vibrio vulnificus (strain YJ016): pfkA (Q7MGW6)
- Winmispira thermophila (strain ATCC 49972 / DSM 6192 / RI 19.B1) (Spirochaeta thermophila): pfkA (E0RTD9)
- Wolinella succinogenes (strain ATCC 29543 / DSM 1740 / CCUG 13145 / JCM 31913 / LMG 7466 / NCTC 11488 / FDC 602W) (Vibrio succinogenes): pfkA (Q7M9C2)
- Yarrowia lipolytica (strain CLIB 122 / E 150) (Yeast) (Candida lipolytica): PFK1 (P59680)
- Yersinia enterocolitica serotype O:8 / biotype 1B (strain NCTC 13174 / 8081): pfkA (A1JHZ3)
- Yersinia pestis: pfkA (Q8ZJL6)
- Yersinia pestis (strain Pestoides F): pfkA (A4TSA7)
- Yersinia pestis bv. Antiqua (strain Angola): pfkA (A9R6A3)
- Yersinia pestis bv. Antiqua (strain Antiqua): pfkA (Q1C297)
- Yersinia pestis bv. Antiqua (strain Nepal516): pfkA (Q1CD33)
- Yersinia pseudotuberculosis serotype I (strain IP32953): pfkA (Q66GA8)
- Yersinia pseudotuberculosis serotype IB (strain PB1/+): pfkA (B2JZA3)
- Yersinia pseudotuberculosis serotype O:1b (strain IP 31758): pfkA (A7FCW1)
- Yersinia pseudotuberculosis serotype O:3 (strain YPIII): pfkA (B1JQU4)
